N-acetyl-D-glucosamine:oxygen 1-oxidoreductase
KEGG reaction R01203

## Equation
N-Acetyl-D-glucosamine + Oxygen + H2O <=> N-Acetyl-D-glucosaminate + Hydrogen peroxide

## Compounds
- H2O (C00001, H2O)
- Oxygen (C00007, O2)
- Hydrogen peroxide (C00027, H2O2)
- N-Acetyl-D-glucosamine (C00140, C8H15NO6)
- N-Acetyl-D-glucosaminate (C01133, C8H15NO7)

## Substrate-product pairs
- N-Acetyl-D-glucosamine / N-Acetyl-D-glucosaminate (RC00194)
- Oxygen / Hydrogen peroxide (RC02755)

## Enzymes
- N-acylhexosamine oxidase (EC 1.1.3.29)

## Comment
- two-step reaction (see R12973+R12974)

## Cross-references
- RHEA: 13032
